A signaling network links genes regulated by GCs in CEM cells
Gene expression profiling of leukemic cells and primary thymocytes predicts a signature for apoptotic sensitivity to glucocorticoids. Aaron L Miller, et al. Cancer Cell Int. 2007;7:18-18. PMC2228275, F3

A signaling network links genes regulated by GCs in CEM cells. Ingenuity® bioinformatics pathway analysis tool was used to connect a subset of 35 genes from the CEM signatory list (Table 1, and symbol, closed diamond in Additional file ) based upon a database of published observations. Symbols for genes representing specific categories of cellular molecules as well as interactive relationships are depicted in the legend. Color gradations are based upon gene regulation at the fold-change level. Red color: induced gene; green color: repressed gene. Fold-change data from CEM-C7–14 cells treated with Dex are presented as representative of the CEM signature.

Automatic matches of the figure's words to Homo sapiens gene names (unchecked): NME1, ID1, TAGLN2, SRM, HDAC1, YAF2, PIAS2, NEDE, MTHFD1, CALR
